Organism: Homo sapiens
Source: CORUM
Purification: anti tag coimmunoprecipitation
Reference: PMID 17463251

Subunits (4):
- FBXL3 (F-box and leucine rich repeat protein 3): F-box/LRR-repeat protein 3
- CRY1 (cryptochrome circadian regulator 1): Cryptochrome-1
- CUL1 (cullin 1): Cullin-1
- SKP1 (S-phase kinase associated protein 1): S-phase kinase-associated protein 1

Complex: Ubiquitin E3 ligase (CRY1, SKP1A, CUL1, FBXL3)
Ubiquitin E3 ligases covalently attach ubiquitin to a lysine residue on a target protein. Polyubiquitination marks proteins for degradation by the proteasome. Cry1 and Cry2, encode inhibitors of the Clock-Bmal1 complex that establish a negative-feedback loop. Cry1 and Cry2 proteins are ubiquitinated and degraded via the SCF(Fbxl3) ubiquitin ligase complex. This regulation by SCF(Fbxl3) is a prerequisite for the efficient and timely reactivation of Clock-Bmal1 and the consequent expression of Per1 and Per2, two regulators of the circadian clock that display tumor suppressor activity.
Synonyms: SCF(FBXL3) ubiquitin ligase complex
Functions: nucleus; ubiquitin-dependent protein catabolic process; ultradian rhythm; protein ubiquitination; proteasome-mediated ubiquitin-dependent protein catabolic process; rhythmic process
